Kinetic measurements of one enzymatic reaction
Lactococcus lactis subsp. cremoris: enzyme. Source: Purification and Characterization of a Dipeptidase from Streptococcus cremoris Wg2 (PMID 16347537).
  forward direction; rate law Michaelis-Menten; pH 7.6, 30 °C; Vmax 0.2167 mol s^-1 g^-1, kcat 1.1e+04 s^-1, Km(L-Alanyl-L-alanine) 0.0079 M
Lactococcus lactis subsp. cremoris: Dipeptidases (EC 3.4.13), Q9AH13. Source: Purification and characterisation of a lactococcal aminoacylase (PMID 12682714).
  forward direction; rate law Michaelis-Menten; recombinant; pH 7, 30 °C; concentration(unknown compound) 0.04 mg/ml, Vmax 0.00151 ± 0.0001467 mol s^-1 g^-1, concentration(L-Alanyl-L-alanine) 0.001 to 0.04 M, Km(L-Alanyl-L-alanine) 0.0083 ± 0.0006 M

Reaction: H2O + L-Alanyl-L-alanine <-> 2 L-Alanine (SABIO-RK)